Category: Cell cortex
Organism: Homo sapiens
Source: UniProt location, location

Members (95):
ACTR1A, AKAP12, AKAP13, ANLN, ARC, ARHGAP32, ARHGEF7, ASTN2, BFSP1, BFSP2, BIN2, C2CD5, CD302, CEP85, CLASP2, CLIC5, CORO1A, CORO1C, CSNK1G2, CTTN, CTTNBP2, DBN1, DBNL, DCTN1, DCTN4, DENND2B, EPB41, EPB41L2, EPS8, EZR, FER, FERMT2, FGF1, FIGNL2, FLNA, FLNB, FMN2, FNBP1, FNBP1L, FSCN1, GLRX3, GNAI1, GPSM2, GRK4, HAX1, ILK, INSC, IQGAP1, KANK1, KCNC3
KHDC3L, KIF21A, LASP1, MICAL3, MISP, MKLN1, MPP7, MYH9, MYL9, MYO10, MYO1C, MYO1D, MYO7A, MYO9B, NEDD9, NRBP1, NSMF, NUMA1, PARD3, PDZD4, PHLDB2, POTEF, PPFIA1, PPFIBP1, PTK2, PTK2B, PXN, RAI14, RASAL3, RHOA, RIC8A, RIC8B, SAPCD2, SEPTIN2, SLC38A8, SPRR4, SPTA1, SPTAN1, SPTB, SPTBN2, SPTBN4, STIL, TRAF6, TRAK1, TRIP10